Organism: Clostridium saccharobutylicum

Member: Endo-1,4-beta-xylanase, gene xynB, UniProt P17137, EC 3.2.1.8
  Endohydrolysis of (1->4)-beta-D-xylosidic linkages in xylans.

Pathway: xylan degradation (glycan degradation) in Clostridium saccharobutylicum.
